# ARHGAP22
Type: protein
Organism: Homo sapiens
Identifier: Q7Z5H3
Protein name: Rho GTPase-activating protein 22

Targets:
1. ARHGAP22 down-regulates the activity of CDC42 as a GTPase-activating protein. PMID 32203420
2. ARHGAP22 down-regulates the activity of RAC1 as a GTPase-activating protein. PMID 32203420
3. ARHGAP22 down-regulates the activity of RHOA as a GTPase-activating protein. PMID 32203420